Amino sugar and nucleotide sugar metabolism in Saccharomyces cerevisiae S288C
Subsystem of Smallbone2013 - Yeast metabolic model with modular rate law (BioModels BIOMD0000000472), a genome-scale metabolic model of Saccharomyces cerevisiae S288C. It holds 3 reactions.
The model assigns no subsystems; reactions are grouped by the KEGG pathway of their KEGG reaction, so a group may be only a fragment of its pathway.

- D-mannose 6-phosphate ⇌ D-mannose 1-phosphate in the cell. phosphomannomutase, no gene assigned.
- D-mannose 1-phosphate + GTP ⇌ diphosphate + GDP-alpha-D-mannose in the cell. mannose-1-phosphate guanylyltransferase, no gene assigned.
- D-glucose 1-phosphate + UTP ⇌ diphosphate + UDP-D-glucose in the cell. UTP-glucose-1-phosphate uridylyltransferase, no gene assigned.